Proposed model of cross-regulation between LAP and canonical autophagy in p47phox−/− mice
Autophagy and LAP in the Fight against Fungal Infections: Regulation and Therapeutics. Vasileios Oikonomou, et al. Mediators Inflamm. 2018;2018:6195958. PMC5859860, F2

Proposed model of cross-regulation between LAP and canonical autophagy in p47phox−/− mice. The figure shows that both autophagy and LAP are defective in p47phox−/− mice. Rapamycin, a known inducer of canonical autophagy, failed to promote fungal clearance and reduce inflammation when administered to CGD mice as opposed to IFN-γ that promoted fungal clearance and reduced pathogenic inflammation by inducing the LAP/DAPK1 pathway. Thus, canonical autophagy and LAP are distinct pathways in Aspergillus infection, and LAP, more than canonical autophagy, is required for optimal antifungal resistance. CGD: chronic granulomatous disease; DAPK1: death-associated protein kinase 1; IFN-γ: interferon gamma; LAP: LC3-associated phagocytosis; WT: wild type.

Automatic matches of the figure's words to Homo sapiens gene names (unchecked): LAP, C6, DAPK1
